Indoleamine 2,3-dioxygenase (BNA2, UniProt P47125)

Organism: Saccharomyces cerevisiae S288C
EC: 1.13.11.52

Function
Catalyzes the first step in tryptophan catabolism in order to supply de novo nicotinamide adenine dinucleotide (NAD(+)) via the kynurenine pathway. Plays a role in the cellular response to telomere uncapping.

Reactions catalysed
L-Tryptophan + Oxygen => N'-Formylkynurenine
L-Tryptophan => Oxygen + N'-Formylkynurenine